Type: protein
Organism: Homo sapiens

Targets:
- [this protein] increases the expression of ABL2 by transcriptional regulation (indirect). PMID 17312387
- [this protein] increases the expression of ATM by transcriptional regulation (indirect). PMID 17312387
- [this protein] increases the expression of EPHB2 by transcriptional regulation (indirect). PMID 17312387
- [this protein] increases the expression of HPSE2 by transcriptional regulation (indirect). PMID 17312387
- [this protein] represses the expression of IRAG1 by transcriptional regulation (indirect). PMID 17312387
- [this protein] represses the expression of MADCAM1 by transcriptional regulation (indirect). PMID 17312387
- [this protein] represses the expression of NFKB1 by transcriptional regulation (indirect). PMID 17312387
- [this protein] represses the expression of RRAS2 by transcriptional regulation (indirect). PMID 17312387
- [this protein] represses the expression of SSPN by transcriptional regulation (indirect). PMID 17312387

Regulator: BTF3
Identifier: P20290
Protein name: Transcription factor BTF3